Organism: Homo sapiens
Location: Cell membrane; Cytoplasm; Cell junction; Cell projection; tight junction; ruffle
General function: Involved in protein binding
Specific function: Adapter protein involved in asymmetrical cell division and cell polarization processes. Probably involved in the formation of epithelial tight junctions. Association with PARD3 may prevent the interaction of PARD3 with F11R/JAM1, thereby preventing tight junction assembly. The PARD6-PARD3 complex links GTP-bound Rho small GTPases to atypical protein kinase C proteins
Domains: PDZ (PF00595), PB1 (PF00564)

## Associated metabolites
Guanosine triphosphate

## Pathways
Intracellular Signalling Through Adenosine Receptor A2a and Adenosine (SMP00320); Intracellular Signalling Through Adenosine Receptor A2b and Adenosine (SMP00321)

## Gene Ontology
Function: protein binding; binding

## References
PMID 15489334, PMID 18691976, PMID 11260256, PMID 11257119, PMID 15590654, PMID 9482110, PMID 10954424, PMID 10934474, PMID 10873802, PMID 12545177, PMID 14718572

Protein: Partitioning defective 6 homolog alpha (gene PARD6A, UniProt Q9NPB6, HMDBP08500, locus 16q22.1); also called PAR-6, PAR-6 alpha, PAR-6A, PAR6C, TIP-40, Tax interaction protein 40